Curated chemical-gene interactions, Comparative Toxicogenomics Database
Organism: Delphinapterus leucas

The compound binds to protein:
- AHR (PMID 11606800)

Interactions in context:
- the compound promotes the reaction [[AHR protein binds to ARNT protein] which binds to CYP1A1 enhancer] (PMID 11606800)
- the compound promotes the reaction [[AHR protein binds to ARNT protein] which results in increased expression of CYP1A1 mRNA] (PMID 11606800)

Compound: Tetrachlorodibenzodioxin (MeSH D013749)
